A microbial biotransformation rule
3-Chlorophenylacetate derivative -> 3,4-Dihydroxyphenylacetate derivative
Aerobic Likelihood: Neutral
EAWAG-BBD Reaction(s):
- 4-Chlorophenylacetate ([O-]C(=O)Cc1ccc(Cl)cc1) + NADH + H+ + O2 => 3,4-Dihydroxyphenylacetate (Oc1ccc(CC([O-])=O)cc1O) + NAD+ + HCl; catalysed by 4-chlorophenylacetate 3,4-dioxygenase (EC 1.14.12.9); reference: Schweizer D, Markus A, Seez M, Ruf HH, Lingens F. J Biol Chem (1987) 262(19): 9340-6.
Enzymes whose known reactions match this rule in silico (enviLink): 4-chlorophenylacetate 3,4-dioxygenase (EC 1.14.12.9).

Rule bt0366: 4-Halophenylacetate derivative -> 3,4-Dihydroxyphenylacetate derivative.